Virtual Cell model: Brown et al 2011 Purkinje Biochem-Electrophysiol SCA (part 1 of 8)

This is the PPR Model, a simplified model of the cerebellar Purkinje neuron that combines electrophysiology with detailed biochemistry. This model accompanies the 2010 manuscript entitled "Virtual NEURON: a Strategy For Merged Biochemical and Electrophysiological Modeling" by Sherry-Ann Brown, Ion Moraru, James Schaff, and Leslie M. Loew.

The PPR model developed in NEURON can be accessed in ModelDb (http://senselab.med.yale.edu/ModelDb/) by searching for the authors. 

Compartment mapping to manuscript description in Figure 1b:

i - soma
ii - maindendite
iii - smoothdistaldendriteshort
iv - smoothdistaldendritelong
v - spinydistaldendrite
vi - adjacentdendrite
vii - spine
viii - IO1smoooth
ix - IO1spiny
x - IO2smooth
xi - IO2spiny
xii - IO3smooth
xiii - IO3spiny
xiv - IO4smooth
xv - IO4spiny
xvi - IO5spiny
xvii - IO6spiny

Compartments: IO1sm; IO3sm; spine; Extracellular; smooth distal dendrite long; IO6sp; IO4sp; IO3sp; adjacent dendrite; soma; IO2sp; ER_adjacent dendrite; ER_spine; IO4sm; IO1sp; IO2sm; main dendrite; smooth distal dendrite short; IO5sp; spiny distal dendrite; IO3smM; smDlongM; IO1spM; IO2smM; IO6spM; IO3spM; smDshortM; AM; PM; IO1smM; IO2spM; IO4smM; IO5spM; ER_AM; ER_SM; spDM; IO4spM; MM; SM

Species
- mKC3_smDlongM [smDlongM]: initial minf_KC3
- mKA_smDlongM [smDlongM]: initial minf_mKA
- mKM_smDlongM [smDlongM]: initial minf_KM
- hKA_SM [SM]: initial hinf_KA
- mCaE_SM [SM]: initial minf_CaE
- mKM_SM [SM]: initial minf_KM
- hKA_IO4spM [IO4spM]: initial hinf_KA
- mKD_IO4spM [IO4spM]: initial minf_KD
- mCaE_IO4spM [IO4spM]: initial minf_CaE
- mKhh_IO3smM [IO3smM]: initial minf_Khh
- mKD_IO3smM [IO3smM]: initial minf_KD
- zK23_IO4smM [IO4smM]: initial zinf_K23
- Ca_shell_IO5sp [IO5sp]: initial 4.0601
- Ca_shell_IO2sp [IO2sp]: initial 4.0601
- hCaT_IO3smM [IO3smM]: initial hinf_CaT
- mKM_IO4smM [IO4smM]: initial minf_KM
- mKC3_IO3smM [IO3smM]: initial minf_KC3
- mKM_AM [AM]: initial minf_KM
- mK23_IO2smM [IO2smM]: initial minf_K23
- mCaP2_AM [AM]: initial minf_mCaP2
- zK23_IO2smM [IO2smM]: initial zinf_K23
- mCaE_IO2smM [IO2smM]: initial minf_CaE
- hKD_IO3smM [IO3smM]: initial hinf_KD
- Ca_shell_smooth_distal_dendrite_long [smooth distal dendrite long]: initial 4.0601
- mKhh_smDshortM [smDshortM]: initial minf_Khh
- mKhh_IO2spM [IO2spM]: initial minf_Khh
- mKM_IO1spM [IO1spM]: initial minf_KM
- mKD_IO4smM [IO4smM]: initial minf_KD
- PABMg_adjacent_dendrite [adjacent dendrite]: initial 60.3499
- zKC3_smDlongM [smDlongM]: initial zinf_KC3
- mKC3_IO1spM [IO1spM]: initial minf_KC3
- zK23_SM [SM]: initial zinf_K23
- CG_adjacent_dendrite [adjacent dendrite]: initial 374.098
- Ca_IO5sp [IO5sp]: initial 0.04
- mCaE_IO1spM [IO1spM]: initial minf_CaE
- mKD_smDlongM [smDlongM]: initial minf_KD
- K_Extracellular [Extracellular]: initial 2500
- mKhh_PM [PM]: initial minf_Khh
- mCaP2_IO2smM [IO2smM]: initial minf_mCaP2
- mCaT_IO4smM [IO4smM]: initial minf_mCaT
- mKC3_IO4smM [IO4smM]: initial minf_KC3
- ion_IO1sm [IO1sm]: initial 100
- mKD_MM [MM]: initial minf_KD
- mCaE_spDM [spDM]: initial minf_CaE
- mKhh_IO6spM [IO6spM]: initial minf_Khh
- hCaE_IO3spM [IO3spM]: initial hinf_CaE
- Na_Extracellular [Extracellular]: initial 140000
- Ca_spiny_distal_dendrite [spiny distal dendrite]: initial 0.04
- Ca_shell_smooth_distal_dendrite_short [smooth distal dendrite short]: initial 4.0601
- mKhh_IO4spM [IO4spM]: initial minf_Khh
- hKD_IO4spM [IO4spM]: initial hinf_KD
- mKhh_IO3spM [IO3spM]: initial minf_Khh
- Ca_shell_IO3sp [IO3sp]: initial 4.0601
- mKD_IO1spM [IO1spM]: initial minf_KD
- mCaT_IO2smM [IO2smM]: initial minf_mCaT
- mKD_IO2smM [IO2smM]: initial minf_KD
- hKD_IO2smM [IO2smM]: initial hinf_KD
- K_IO1sp [IO1sp]: initial 54400
- mCaT_IO6spM [IO6spM]: initial minf_mCaT
- mK23_IO3smM [IO3smM]: initial minf_K23
- mKD_spDM [spDM]: initial minf_KD
- IP3_smooth_distal_dendrite_short [smooth distal dendrite short]: initial 0.16
- ion_main_dendrite [main dendrite]: initial 100
- mKA_IO2smM [IO2smM]: initial minf_mKA
- Ca_shell_IO1sp [IO1sp]: initial 4.0601
- K_IO3sp [IO3sp]: initial 54400
- mCaP2_smDshortM [smDshortM]: initial minf_mCaP2
- mKA_IO3smM [IO3smM]: initial minf_mKA
- mKA_IO2spM [IO2spM]: initial minf_mKA
- mNaP_PM [PM]: initial minf_NaP
- mCaE_AM [AM]: initial minf_CaE
- hKD_SM [SM]: initial hinf_KD
- hCaT_IO4spM [IO4spM]: initial hinf_CaT
- hKD_IO2spM [IO2spM]: initial hinf_KD
- mKC3_SM [SM]: initial minf_KC3
- mKM_IO2smM [IO2smM]: initial minf_KM
- Ca_shell_IO2sm [IO2sm]: initial 4.0601
- Ca_soma [soma]: initial 0.04
- hCaT_IO4smM [IO4smM]: initial hinf_CaT
- hCaE_smDlongM [smDlongM]: initial hinf_CaE
- mKA_PM [PM]: initial minf_mKA
- mCaP2_MM [MM]: initial minf_mCaP2
- mCaE_IO4smM [IO4smM]: initial minf_CaE
- hCaE_IO4smM [IO4smM]: initial hinf_CaE
- mCaP2_IO3spM [IO3spM]: initial minf_mCaP2
- mCaE_IO1smM [IO1smM]: initial minf_CaE
- mCaT_AM [AM]: initial minf_mCaT
- mKhh_MM [MM]: initial minf_Khh
- zK23_MM [MM]: initial zinf_K23
- CGB_adjacent_dendrite [adjacent dendrite]: initial 0.901878
- K_smooth_distal_dendrite_long [smooth distal dendrite long]: initial 54400
- Ca_shell_IO3sm [IO3sm]: initial 4.0601
- mCaP2_IO5spM [IO5spM]: initial minf_mCaP2
- mK23_IO5spM [IO5spM]: initial minf_K23
- mCaP2_IO4spM [IO4spM]: initial minf_mCaP2
- mKM_IO2spM [IO2spM]: initial minf_KM
- mCaP2_IO2spM [IO2spM]: initial minf_mCaP2
- hKD_IO3spM [IO3spM]: initial hinf_KD
- mCaE_IO2spM [IO2spM]: initial minf_CaE
- mCaT_IO2spM [IO2spM]: initial minf_mCaT
- hKA_IO4smM [IO4smM]: initial hinf_KA
- ion_Extracellular [Extracellular]: initial 100
- Ca_shell_IO6sp [IO6sp]: initial 4.0601
- mKhh_SM [SM]: initial minf_Khh
- ERDensity_D_ER_AM [ER_AM]: initial 1
- hCaE_spDM [spDM]: initial hinf_CaE
- mCaP2_spDM [spDM]: initial minf_mCaP2
- mKC3_spDM [spDM]: initial minf_KC3
- zKC3_spDM [spDM]: initial zinf_KC3
- mCaT_spDM [spDM]: initial minf_mCaT
- mKh_PM [PM]: initial minf_Kh
- hKD_IO1spM [IO1spM]: initial hinf_KD
- Ca_IO6sp [IO6sp]: initial 0.04
- hKD_smDlongM [smDlongM]: initial hinf_KD
- zKC3_IO1spM [IO1spM]: initial zinf_KC3
- mK23_IO1spM [IO1spM]: initial minf_K23
- zK23_IO1spM [IO1spM]: initial zinf_K23
- mCaP2_IO1spM [IO1spM]: initial minf_mCaP2
- hCaE_IO1spM [IO1spM]: initial hinf_CaE
- Ca_IO2sp [IO2sp]: initial 0.04
- mK23_smDlongM [smDlongM]: initial minf_K23
- IP3_spiny_distal_dendrite [spiny distal dendrite]: initial 0.16
- hKD_spDM [spDM]: initial hinf_KD
- Ca_shell_IO1sm [IO1sm]: initial 4.0601
- mKA_IO1spM [IO1spM]: initial minf_mKA
- mKhh_AM [AM]: initial minf_Khh
- mK23_IO1smM [IO1smM]: initial minf_K23
- mKM_IO3smM [IO3smM]: initial minf_KM
- hKD_IO1smM [IO1smM]: initial hinf_KD
- mCaT_IO5spM [IO5spM]: initial minf_mCaT
- mCaE_IO5spM [IO5spM]: initial minf_CaE
- K_smooth_distal_dendrite_short [smooth distal dendrite short]: initial 54400
- hKA_smDshortM [smDshortM]: initial hinf_KA
- hCaT_AM [AM]: initial hinf_CaT
- ion_smooth_distal_dendrite_long [smooth distal dendrite long]: initial 100
- hKA_IO5spM [IO5spM]: initial hinf_KA
- ion_spiny_distal_dendrite [spiny distal dendrite]: initial 100
- Mg_spine [spine]: initial 590
- mKC3_AM [AM]: initial minf_KC3
- ion_IO6sp [IO6sp]: initial 100
- hKD_IO4smM [IO4smM]: initial hinf_KD
- hKD_AM [AM]: initial hinf_KD
- hCaT_IO3spM [IO3spM]: initial hinf_CaT
- mKhh_IO2smM [IO2smM]: initial minf_Khh
- zK23_IO5spM [IO5spM]: initial zinf_K23
- mCaE_IO3smM [IO3smM]: initial minf_CaE
- hKA_IO1spM [IO1spM]: initial hinf_KA
- zKC3_IO4smM [IO4smM]: initial zinf_KC3
- K_IO4sm [IO4sm]: initial 54400
- zKC3_IO5spM [IO5spM]: initial zinf_KC3
- mKC3_MM [MM]: initial minf_KC3
- hKA_IO3smM [IO3smM]: initial hinf_KA
- hCaT_IO5spM [IO5spM]: initial hinf_CaT
- hKA_IO2spM [IO2spM]: initial hinf_KA
- hCaE_IO6spM [IO6spM]: initial hinf_CaE
- hCaE_IO2smM [IO2smM]: initial hinf_CaE
- K_adjacent_dendrite [adjacent dendrite]: initial 54400
- Mg_adjacent_dendrite [adjacent dendrite]: initial 590
- hCaT_IO6spM [IO6spM]: initial hinf_CaT
- mKhh_smDlongM [smDlongM]: initial minf_Khh
- mCaP2_IO3smM [IO3smM]: initial minf_mCaP2
- mK23_IO3spM [IO3spM]: initial minf_K23
- hCaT_IO2spM [IO2spM]: initial hinf_CaT
- Ca_shell_soma [soma]: initial 4.0601
- K_main_dendrite [main dendrite]: initial 54400
- zKC3_IO3spM [IO3spM]: initial zinf_KC3
- mKD_IO3spM [IO3spM]: initial minf_KD
- mKhh_IO4smM [IO4smM]: initial minf_Khh
- hKA_AM [AM]: initial hinf_KA
- mKC3_smDshortM [smDshortM]: initial minf_KC3
- hCaE_SM [SM]: initial hinf_CaE
- mKC3_IO5spM [IO5spM]: initial minf_KC3
- D28k_adjacent_dendrite [adjacent dendrite]: initial 75.7824
- mKM_IO5spM [IO5spM]: initial minf_KM
- K_IO5sp [IO5sp]: initial 54400
- mKC3_IO6spM [IO6spM]: initial minf_KC3
- Ca_IO4sm [IO4sm]: initial 0.04
- mK23_IO4spM [IO4spM]: initial minf_K23
- mCaE_MM [MM]: initial minf_CaE
- hCaE_MM [MM]: initial hinf_CaE
- hCaE_IO2spM [IO2spM]: initial hinf_CaE
- hCaE_AM [AM]: initial hinf_CaE
- Ca_main_dendrite [main dendrite]: initial 0.04
- D28kB_adjacent_dendrite [adjacent dendrite]: initial 4.2176
- zKC3_IO6spM [IO6spM]: initial zinf_KC3
- mK23_IO6spM [IO6spM]: initial minf_K23
- ion_IO5sp [IO5sp]: initial 100
- hKD_IO6spM [IO6spM]: initial hinf_KD
- mKA_IO5spM [IO5spM]: initial minf_mKA
- D28k_high_spine [spine]: initial 72.9365
- CGB_spine [spine]: initial 0.902202
- mCaT_IO1spM [IO1spM]: initial minf_mCaT
- hCaT_IO1spM [IO1spM]: initial hinf_CaT
- D28kB_high_spine [spine]: initial 7.06353
- zK23_IO4spM [IO4spM]: initial zinf_K23
- mK23_IO2spM [IO2spM]: initial minf_K23
- zK23_IO2spM [IO2spM]: initial zinf_K23
- mCaP2_PM [PM]: initial minf_mCaP2
- K_spine [spine]: initial 54400
- mKD_IO1smM [IO1smM]: initial minf_KD
- mKD_IO2spM [IO2spM]: initial minf_KD
- hCaT_MM [MM]: initial hinf_CaT
- D28kB_spine [spine]: initial 4.21883
- ion_spine [spine]: initial 100
- zK23_AM [AM]: initial zinf_K23
- hKA_MM [MM]: initial hinf_KA
- mNaF_PM [PM]: initial minf_NaF
- Ca_IO3sp [IO3sp]: initial 0.04
- D28k_spine [spine]: initial 75.7812
- Ca_adjacent_dendrite [adjacent dendrite]: initial 0.0458053
- mK23_SM [SM]: initial minf_K23
- mKD_AM [AM]: initial minf_KD
- K_IO2sm [IO2sm]: initial 54400
- IP3_main_dendrite [main dendrite]: initial 0.16
- mKA_spDM [spDM]: initial minf_mKA
- mKM_spDM [spDM]: initial minf_KM
- mKhh_spDM [spDM]: initial minf_Khh
- ion_IO2sm [IO2sm]: initial 100
- Ca_IO2sm [IO2sm]: initial 0.04
- zK23_IO3smM [IO3smM]: initial zinf_K23
- Ca_ER_adjacent_dendrite [ER_adjacent dendrite]: initial 400
- ion_IO2sp [IO2sp]: initial 100
- mCaE_smDshortM [smDshortM]: initial minf_CaE
- mKA_IO1smM [IO1smM]: initial minf_mKA
- hKA_IO1smM [IO1smM]: initial hinf_KA
- zKC3_AM [AM]: initial zinf_KC3
- mK23_AM [AM]: initial minf_K23
- zK23_smDlongM [smDlongM]: initial zinf_K23
- hKA_smDlongM [smDlongM]: initial hinf_KA
- mKhh_IO1smM [IO1smM]: initial minf_Khh
- mKhh_IO1spM [IO1spM]: initial minf_Khh
- Ca_smooth_distal_dendrite_long [smooth distal dendrite long]: initial 0.04
- mCaP2_IO6spM [IO6spM]: initial minf_mCaP2
- hCaT_IO2smM [IO2smM]: initial hinf_CaT
- hKD_IO5spM [IO5spM]: initial hinf_KD
- hKA_PM [PM]: initial hinf_KA
- mCaP2_SM [SM]: initial minf_mCaP2
- mK23_MM [MM]: initial minf_K23
- mKC3_IO4spM [IO4spM]: initial minf_KC3
- IP3_soma [soma]: initial 0.16
- zK23_spDM [spDM]: initial zinf_K23
- IP3_spine [spine]: initial 0.16
- PA_spine [spine]: initial 3.19633
- ERDensity [ER_SM]: symbol ERDensity_ER_SM; initial 1
- zKC3_MM [MM]: initial zinf_KC3
- mKD_IO5spM [IO5spM]: initial minf_KD
- mKC3_IO2spM [IO2spM]: initial minf_KC3
- mK23_spDM [spDM]: initial minf_K23
- mKA_IO4smM [IO4smM]: initial minf_mKA
- ion_smooth_distal_dendrite_short [smooth distal dendrite short]: initial 100
- Ca_IO3sm [IO3sm]: initial 0.04
- hKA_IO3spM [IO3spM]: initial hinf_KA
- Ca_smooth_distal_dendrite_short [smooth distal dendrite short]: initial 0.04
- ion_IO3sm [IO3sm]: initial 100
- PABMg_spine [spine]: initial 60.3481
- PA_adjacent_dendrite [adjacent dendrite]: initial 3.19643
- zK23_IO1smM [IO1smM]: initial zinf_K23
- zKC3_IO3smM [IO3smM]: initial zinf_KC3
- zKC3_IO2smM [IO2smM]: initial zinf_KC3
- mCaP2_IO1smM [IO1smM]: initial minf_mCaP2
- ion_IO4sm [IO4sm]: initial 100
- Ca_shell_IO4sm [IO4sm]: initial 4.0601
- K_IO1sm [IO1sm]: initial 54400
- mKM_MM [MM]: initial minf_KM
- Na_soma [soma]: initial 10000
- mKC3_IO1smM [IO1smM]: initial minf_KC3
- mCaE_IO6spM [IO6spM]: initial minf_CaE
- hKA_IO2smM [IO2smM]: initial hinf_KA
- mKM_IO4spM [IO4spM]: initial minf_KM
- Ca_shell_main_dendrite [main dendrite]: initial 4.0601
- Ca_shell_spiny_distal_dendrite [spiny distal dendrite]: initial 4.0601
- K_IO2sp [IO2sp]: initial 54400
- hCaT_IO1smM [IO1smM]: initial hinf_CaT
- hCaE_IO1smM [IO1smM]: initial hinf_CaE
- Ca_IO4sp [IO4sp]: initial 0.04
- mKA_IO3spM [IO3spM]: initial minf_mKA
- hCaE_IO4spM [IO4spM]: initial hinf_CaE
- zKC3_smDshortM [smDshortM]: initial zinf_KC3
- hCaT_SM [SM]: initial hinf_CaT
- hKA_IO6spM [IO6spM]: initial hinf_KA
- mKD_IO6spM [IO6spM]: initial minf_KD
- Ca_shell_adjacent_dendrite [adjacent dendrite]: initial 4.0601
- Ca_shell_spine [spine]: initial 4.0601
- mKM_IO1smM [IO1smM]: initial minf_KM
- zK23_IO3spM [IO3spM]: initial zinf_K23
- mCaE_IO3spM [IO3spM]: initial minf_CaE
- hCaE_IO5spM [IO5spM]: initial hinf_CaE
- hKD_smDshortM [smDshortM]: initial hinf_KD
- mKD_smDshortM [smDshortM]: initial minf_KD
- Ca_shell_Extracellular [Extracellular]: initial 2400
- CG_spine [spine]: initial 374.098
- mCaT_IO4spM [IO4spM]: initial minf_mCaT
- ion_IO3sp [IO3sp]: initial 100
- mKC3_IO2smM [IO2smM]: initial minf_KC3
- mKA_SM [SM]: initial minf_mKA
- mCaP2_smDlongM [smDlongM]: initial minf_mCaP2
- h_D_ER_AM [ER_AM]: initial 0.813652
- Ca_shell_IO4sp [IO4sp]: initial 4.0601
- hCaE_IO3smM [IO3smM]: initial hinf_CaE
- h_ER_SM [ER_SM]: initial 0.813597
- Ca_ER_spine [ER_spine]: initial 400
- zKC3_IO2spM [IO2spM]: initial zinf_KC3
- ion_adjacent_dendrite [adjacent dendrite]: initial 100
- zK23_IO6spM [IO6spM]: initial zinf_K23
- Ca_spine [spine]: initial 0.0458218
- K_IO3sm [IO3sm]: initial 54400
- hCaT_smDlongM [smDlongM]: initial hinf_CaT
- mKM_PM [PM]: initial minf_KM
- Ca_IO1sm [IO1sm]: initial 0.04
- mKM_IO6spM [IO6spM]: initial minf_KM
- K_IO6sp [IO6sp]: initial 54400
- ion_soma [soma]: initial 100
- mKC3_IO3spM [IO3spM]: initial minf_KC3
- mKM_IO3spM [IO3spM]: initial minf_KM
- hKD_MM [MM]: initial hinf_KD
- mKA_IO6spM [IO6spM]: initial minf_mKA
- zKC3_IO1smM [IO1smM]: initial zinf_KC3
- Ca_D_Extracellular [Extracellular]: initial 2400
- ion_IO4sp [IO4sp]: initial 100
- mCaT_smDshortM [smDshortM]: initial minf_mCaT
- zKC3_IO4spM [IO4spM]: initial zinf_KC3
- hCaE_smDshortM [smDshortM]: initial hinf_CaE
- K_spiny_distal_dendrite [spiny distal dendrite]: initial 54400
- hKA_spDM [spDM]: initial hinf_KA
- mCaT_IO3smM [IO3smM]: initial minf_mCaT
- hCaT_spDM [spDM]: initial hinf_CaT
- D28kB_high_adjacent_dendrite [adjacent dendrite]: initial 7.06234
- D28k_high_adjacent_dendrite [adjacent dendrite]: initial 72.9377
- K_soma [soma]: initial 54400
- IP3_adjacent_dendrite [adjacent dendrite]: initial 0.16
- mKA_AM [AM]: initial minf_mKA
- mKA_IO4spM [IO4spM]: initial minf_mKA
- mCaT_smDlongM [smDlongM]: initial minf_mCaT
- zKC3_SM [SM]: initial zinf_KC3
- mCaP2_IO4smM [IO4smM]: initial minf_mCaP2
- zK23_smDshortM [smDshortM]: initial zinf_K23
- mK23_smDshortM [smDshortM]: initial minf_K23
- hNaF_PM [PM]: initial hinf_NaF
- mCaT_IO3spM [IO3spM]: initial minf_mCaT
- hCaT_smDshortM [smDshortM]: initial hinf_CaT
- mKhh_IO5spM [IO5spM]: initial minf_Khh
- mKA_smDshortM [smDshortM]: initial minf_mKA
- mKM_smDshortM [smDshortM]: initial minf_KM
- PABCa_adjacent_dendrite [adjacent dendrite]: initial 16.4537
- ion_IO1sp [IO1sp]: initial 100
- Ca_IO1sp [IO1sp]: initial 0.04
- Ca_Extracellular [Extracellular]: initial 1000
- mCaT_IO1smM [IO1smM]: initial minf_mCaT
- mKD_SM [SM]: initial minf_KD
- mCaT_SM [SM]: initial minf_mCaT
- mCaE_smDlongM [smDlongM]: initial minf_CaE
- mCaT_MM [MM]: initial minf_mCaT
- PABCa_spine [spine]: initial 16.4556
- mK23_IO4smM [IO4smM]: initial minf_K23
- mKA_MM [MM]: initial minf_mKA
- K_IO4sp [IO4sp]: initial 54400

Reactions
1. K23Gate_z_spinydistden: (nothing) => zK23_spDM [spDM]
   modifiers: Ca_shell_spiny_distal_dendrite [spiny distal dendrite], Ca_spiny_distal_dendrite [spiny distal dendrite]
   rate = (1000.0 * stim * (zK23_infin - zK23_spDM) / tau_zK23)
   with zK23_infin = (1.0 / (1.0 + alpha_zK23)) molecules.um-2, alpha_zK23 = (20.0 / (Ca_shell_spiny_distal_dendrite + Ca_spiny_distal_dendrite - Ca_basal)) 1.0E-12 m2.item-1
   in spDM
2. KC3Gate_m_IO5spM: (nothing) => mKC3_IO5spM [IO5spM]
   rate = (1000.0 * stim * (mKC3_infin - mKC3_IO5spM) / tau_mKC3)
   with mKC3_infin = (7.5 / (7.5 + beta_mKC3)) molecules.um-2, tau_mKC3 = (1.0 / (7.5 + beta_mKC3)) molecules.um-2.s-1, beta_mKC3 = (E / (F + exp(((G + Voltage_IO5spM) / H)))) 1.0E-12 m2.item-1, H = 14.9 1, G = -35 1, F = 0 1, E = 0.11 1.0E-12 m2.s.item-1
   in IO5spM
3. CaP2Gate_m_IO3smM: (nothing) => mCaP2_IO3smM [IO3smM]
   rate = (1000.0 * stim * (mCaP2_infin - mCaP2_IO3smM) / tau_mCaP2)
   with mCaP2_infin = (alpha_mCaP2 / (alpha_mCaP2 + beta_mCaP2)) molecules.um-2, tau_mCaP2 = (1.0 / (q10 * (alpha_mCaP2 + beta_mCaP2))) molecules.um-2.s-1, beta_mCaP2 = (E / (F + exp(((G + Voltage_IO3smM) / H)))), H = 14.5 1, G = 74 1, F = 1 1, E = 35, alpha_mCaP2 = (A / (B + exp(((C + Voltage_IO3smM) / D)))), D = -12.5 1, C = -8 1, B = 1 1, A = 8.5
   in IO3smM
4. pulses: (nothing) => IP3_spine [spine]
   rate = (spineBiochemon * SVR * Js * ((p0 * (t > delta) * exp( - ((t - delta) * Ks))) + (p1 * (t > (tau + delta)) * exp( - ((t - (tau + delta)) * Ks))) + (p2 * (t > ((2.0 * tau) + delta)) * exp( - (Ks * (t - ((2.0 * tau) + delta))))) + (p3 * (t > ((3.0 * tau) + delta)) * exp( - (Ks * (t - ((3.0 * tau) + delta))))) + (p4 * (t > ((4.0 * tau) + delta)) * exp( - (Ks * (t - ((4.0 * tau) + delta))))) + (p5 * (t > ((5.0 * tau) + delta)) * exp( - (Ks * (t - ((5.0 * tau) + delta))))) + (p6 * (t > ((6.0 * tau) + delta)) * exp( - (Ks * (t - ((6.0 * tau) + delta))))) + (p7 * (t > ((7.0 * tau) + delta)) * exp( - (Ks * (t - ((7.0 * tau) + delta))))) + (p8 * (t > ((8.0 * tau) + delta)) * exp( - (Ks * (t - ((8.0 * tau) + delta))))) + (p9 * (t > ((9.0 * tau) + delta)) * exp( - (Ks * (t - ((9.0 * tau) + delta))))) + (p10 * (t > ((10.0 * tau) + delta)) * exp( - (Ks * (t - ((10.0 * tau) + delta))))) + (p11 * (t > ((11.0 * tau) + delta)) * exp( - (Ks * (t - ((11.0 * tau) + delta))))) + (p12 * (t > ((2.0 * tau) + delta)) * exp( - (Ks * (t - ((2.0 * tau) + delta))))) + (p13 * (t > ((2.0 * tau) + delta)) * exp( - (Ks * (t - ((2.0 * tau) + delta))))) + (p14 * (t > ((2.0 * tau) + delta)) * exp( - (Ks * (t - ((2.0 * tau) + delta)))))) / Rs)
   with p0 = 1 1, p1 = 1 1, Rs = 0.288 1, p2 = 1 1, p3 = 1 1, p4 = 1 1, p5 = 1 1, p6 = 1 1, p7 = 1 1, delta = 0 s, Ks = 1.188 s-1, p8 = 1 1, Js = 80 uM.um.s-1, tau = 0.012 s, p9 = 1 1, SVR = 3 um-1, p10 = 1 1, p12 = 0 1, p11 = 1 1, p14 = 0 1, p13 = 0 1
   in spine
5. CaEGate_h_spinydistden: (nothing) => hCaE_spDM [spDM]
   rate = (1000.0 * stim * (hCaE_infin - hCaE_spDM) / tau_hCaE)
   with hCaE_infin = (alpha_hCaE / (alpha_hCaE + beta_hCaE)) molecules.um-2, tau_hCaE = (10.0 / (q10 * (alpha_hCaE + beta_hCaE))) molecules.um-2.s-1, beta_hCaE = (E / (F + exp(((G + v_spinyDM) / H)))), H = -10 1, G = 42 1, F = 1 1, E = 0.19, alpha_hCaE = (A / (B + exp(((C + v_spinyDM) / D)))), D = 8 1, C = 32 1, B = 1 1, A = 0.0025, v_spinyDM = Voltage_spDM mV
   in spDM
6. CaP2Gate_m_IO2smM: (nothing) => mCaP2_IO2smM [IO2smM]
   rate = (scaleGate * stim * (mCaP2_infin - mCaP2_IO2smM) / tau_mCaP2)
   with mCaP2_infin = (alpha_mCaP2 / (alpha_mCaP2 + beta_mCaP2)) molecules.um-2, tau_mCaP2 = (1.0 / (q10 * (alpha_mCaP2 + beta_mCaP2))) molecules.um-2.s-1, beta_mCaP2 = (E / (F + exp(((G + Voltage_IO2smM) / H)))), H = 14.5 1, G = 74 1, F = 1 1, E = 35, alpha_mCaP2 = (A / (B + exp(((C + Voltage_IO2smM) / D)))), D = -12.5 1, C = -8 1, B = 1 1, A = 8.5
   in IO2smM
7. CaTGate_m_IO2smM: (nothing) => mCaT_IO2smM [IO2smM]
   rate = (scaleGate * stim * (mCaT_infin - mCaT_IO2smM) / tau_mCaT)
   with mCaT_infin = (alpha_mCaT / (alpha_mCaT + beta_mCaT)) molecules.um-2, tau_mCaT = (1.0 / (q10 * (alpha_mCaT + beta_mCaT))) molecules.um-2.s-1, alpha_mCaT = (A / (B + exp(((C + Voltage_IO2smM) / D)))), D = -8 1, C = 21 1, B = 1 1, A = 2.6, beta_mCaT = (E / (F + exp(((G + Voltage_IO2smM) / H)))), H = 4 1, G = 40 1, F = 1 1, E = 0.18
   in IO2smM
8. CalciumBuffering_spiny_distal_dendrite: (nothing) => Ca_shell_spiny_distal_dendrite [spiny distal dendrite]
   rate = (bufferon * (Ca_inf - Ca_shell_spiny_distal_dendrite) / taur)
   in spiny distal dendrite
9. CaEGate_m_IO1smM: (nothing) => mCaE_IO1smM [IO1smM]
   rate = (scaleGate * stim * (mCaE_infin - mCaE_IO1smM) / tau_mCaE)
   with mCaE_infin = (alpha_mCaE / (alpha_mCaE + beta_mCaE)) molecules.um-2, tau_mCaE = (4.0 / (q10 * (alpha_mCaE + beta_mCaE))) molecules.um-2.s-1, beta_mCaE = (E / (F + exp(((G + Voltage_IO1smM) / H)))), H = 4 1, G = 26 1, F = 1 1, E = 0.18, alpha_mCaE = (A / (B + exp(((C + Voltage_IO1smM) / D)))), D = -8 1, C = 7 1, B = 1 1, A = 2.6
   in IO1smM
10. CaEGate_h_IO3smM: (nothing) => hCaE_IO3smM [IO3smM]
   rate = (1000.0 * stim * (hCaE_infin - hCaE_IO3smM) / tau_hCaE)
   with hCaE_infin = (alpha_hCaE / (alpha_hCaE + beta_hCaE)) molecules.um-2, tau_hCaE = (10.0 / (q10 * (alpha_hCaE + beta_hCaE))) molecules.um-2.s-1, beta_hCaE = (E / (F + exp(((G + Voltage_IO3smM) / H)))), H = -10 1, G = 42 1, F = 1 1, E = 0.19, alpha_hCaE = (A / (B + exp(((C + Voltage_IO3smM) / D)))), D = 8 1, C = 32 1, B = 1 1, A = 0.0025
   in IO3smM
11. KC3Gate_z_IO1spM: (nothing) => zKC3_IO1spM [IO1spM]
   modifier: Ca_shell_IO1sp [IO1sp]
   rate = (scaleGate * stim * (zKC3_infin - zKC3_IO1spM) / tau_zKC3)
   with zKC3_infin = (1.0 / (1.0 + alpha_zKC3)) molecules.um-2, alpha_zKC3 = (400.0 / Ca_shell_IO1sp) 1.0E-12 m2.item-1
   in IO1spM
12. CaEGate_h_IO4smM: (nothing) => hCaE_IO4smM [IO4smM]
   rate = (1000.0 * stim * (hCaE_infin - hCaE_IO4smM) / tau_hCaE)
   with hCaE_infin = (alpha_hCaE / (alpha_hCaE + beta_hCaE)) molecules.um-2, tau_hCaE = (10.0 / (q10 * (alpha_hCaE + beta_hCaE))) molecules.um-2.s-1, beta_hCaE = (E / (F + exp(((G + Voltage_IO4smM) / H)))), H = -10 1, G = 42 1, F = 1 1, E = 0.19, alpha_hCaE = (A / (B + exp(((C + Voltage_IO4smM) / D)))), D = 8 1, C = 32 1, B = 1 1, A = 0.0025
   in IO4smM
13. KC3Gate_m_IO2spM: (nothing) => mKC3_IO2spM [IO2spM]
   rate = (scaleGate * stim * (mKC3_infin - mKC3_IO2spM) / tau_mKC3)
   with mKC3_infin = (7.5 / (7.5 + beta_mKC3)) molecules.um-2, tau_mKC3 = (1.0 / (7.5 + beta_mKC3)) molecules.um-2.s-1, beta_mKC3 = (E / (F + exp(((G + Voltage_IO2spM) / H)))) 1.0E-12 m2.item-1, H = 14.9 1, G = -35 1, F = 0 1, E = 0.11 1.0E-12 m2.s.item-1
   in IO2spM
14. CG_binding_adjacent dendrite: Ca_adjacent_dendrite [adjacent dendrite] + CG_adjacent_dendrite [adjacent dendrite] <=> CGB_adjacent_dendrite [adjacent dendrite]
   rate = (((Kf * Ca_adjacent_dendrite) * CG_adjacent_dendrite) - (Kr * CGB_adjacent_dendrite))
   with Kf = (1000.0 * biochemOn * cgbon) s-1.uM-1, Kr = (19000.0 * biochemOn * cgbon) s-1
   in adjacent dendrite
15. PA_Mg_adjacent dendrite: PA_adjacent_dendrite [adjacent dendrite] + Mg_adjacent_dendrite [adjacent dendrite] <=> PABMg_adjacent_dendrite [adjacent dendrite]
   rate = (((Kf * PA_adjacent_dendrite) * Mg_adjacent_dendrite) - (Kr * PABMg_adjacent_dendrite))
   with Kf = (0.8 * biochemOn) s-1.uM-1, Kr = (25.0 * biochemOn) s-1
   in adjacent dendrite
16. CaP2Gate_m_spine: (nothing) => mCaP2_SM [SM]
   rate = (1000.0 * spineElectrophysiolon * stim * (mCaP2_infin - mCaP2_SM) / tau_mCaP2)
   with mCaP2_infin = (alpha_mCaP2 / (alpha_mCaP2 + beta_mCaP2)) molecules.um-2, tau_mCaP2 = (1.0 / (q10 * (alpha_mCaP2 + beta_mCaP2))), beta_mCaP2 = (E / (F + exp(((G + v_SM) / H)))), H = 14.5 1, G = 74 1, F = 1 1, E = 35, alpha_mCaP2 = (A / (B + exp(((C + v_SM) / D)))), D = -12.5 1, C = -8 1, B = 1 1, A = 8.5
   in SM
17. drive_channel_adjacent_dendrite: (nothing) => Ca_adjacent_dendrite [adjacent dendrite]
   modifiers: Ca_Extracellular [Extracellular], mCaT_AM [AM], hCaT_AM [AM], mCaE_AM [AM], hCaE_AM [AM], mCaP2_AM [AM]
   rate = drive_channel
   with drive_channel = ((Ica_AM + Iexch_AM) / (2.0 * _F_nmol_)) uM.s-1, Ica_AM = ((gCaP2 * (VCaP2 - Voltage_AM)) + (gCaT * (VCaT - Voltage_AM)) + (gCaE * (VCaE - Voltage_AM))) pA.um-2, Iexch_AM = (((Ca_Extracellular * c1 * exp((E1 * Voltage_AM))) - (Ca_adjacent_dendrite * c2 * exp( - (Voltage_AM * E2)))) * k * kglobaladjust * unitscale) pA.um-2, gCaT = (gCaTmax * mCaT_AM * hCaT_AM) nS.um-2, gCaE = (gCaEmax * mCaE_AM * hCaE_AM) nS.um-2, gCaP2 = (gCaP2max * mCaP2_AM) nS.um-2
   in adjacent dendrite
18. CaTGate_h_smoothdistdenshort: (nothing) => hCaT_smDshortM [smDshortM]
   rate = (1000.0 * stim * (hCaT_infin - hCaT_smDshortM) / tau_hCaT)
   with hCaT_infin = (alpha_hCaT / (alpha_hCaT + beta_hCaT)) molecules.um-2, tau_hCaT = (1.0 / (q10 * (alpha_hCaT + beta_hCaT))) molecules.um-2.s-1, beta_hCaT = (E / (F + exp(((G + Voltage_smDshortM) / H)))), H = -10 1, G = 50 1, F = 1 1, E = 0.19, alpha_hCaT = (A / (B + exp(((C + Voltage_smDshortM) / D)))), D = 8 1, C = 40 1, B = 1 1, A = 0.0025
   in smDshortM
19. KAGate_h_adjden: (nothing) => hKA_AM [AM]
   rate = (1000.0 * stim * (hKA_infin - hKA_AM) / tau_hKA)
   with tau_hKA = (1.0 / (q10 * (alpha_hKA + beta_hKA))), hKA_infin = (alpha_hKA / (alpha_hKA + beta_hKA)) molecules.um-2, beta_hKA = (E / (F + exp(((G + v_AM) / H)))), H = -10 1, G = 13 1, F = 1 1, E = 1.3, alpha_hKA = (A / (B + exp(((C + v_AM) / D)))), D = 8 1, C = 50 1, B = 1 1, A = 0.0175
   in AM
20. Ca_deg_adjacent_dendrite: Ca_adjacent_dendrite [adjacent dendrite] => (nothing)
   modifier: Ca_spine [spine]
   rate = (biochemOn * ((D * (rneck ^ 2.0) * (Ca_adjacent_dendrite - Ca_spine) / lneck / (r_d ^ 2.0) / l_star) + (D * (Ca_adjacent_dendrite - Ca_F) / l_star / lc)))
   with D = 223 um2.s-1, Ca_F = 0.04 uM
   in adjacent dendrite
21. CaEGate_h_IO4spM: (nothing) => hCaE_IO4spM [IO4spM]
   rate = (1000.0 * stim * (hCaE_infin - hCaE_IO4spM) / tau_hCaE)
   with hCaE_infin = (alpha_hCaE / (alpha_hCaE + beta_hCaE)) molecules.um-2, tau_hCaE = (10.0 / (q10 * (alpha_hCaE + beta_hCaE))) molecules.um-2.s-1, beta_hCaE = (E / (F + exp(((G + Voltage_IO4spM) / H)))), H = -10 1, G = 42 1, F = 1 1, E = 0.19, alpha_hCaE = (A / (B + exp(((C + Voltage_IO4spM) / D)))), D = 8 1, C = 32 1, B = 1 1, A = 0.0025
   in IO4spM
22. K23Gate_m_maindend: (nothing) => mK23_MM [MM]
   rate = (1000.0 * stim * (mK23_infin - mK23_MM) / tau_mK23)
   with mK23_infin = (25.0 / (25.0 + beta_mK23)), tau_mK23 = (1.0 / (25.0 + beta_mK23)), beta_mK23 = (E / (F + exp(((G + v_MM) / H)))), H = 10 1, G = 5 1, F = 0 1, E = 0.075 1.0E-12 m2.s.item-1
   in MM
23. KhhGate_m_IO2smM: (nothing) => mKhh_IO2smM [IO2smM]
   rate = (scaleGate * stim * (mKhh_infin - mKhh_IO2smM) / tau_mKhh)
   with tau_mKhh = (1.0 / (q10 * (alpha_mKhh + beta_mKhh))) molecules.um-2.s-1, mKhh_infin = (alpha_mKhh / (alpha_mKhh + beta_mKhh)) molecules.um-2, beta_mKhh = (0.125 * exp( - (0.0125 * (65.0 + Voltage_IO2smM)))), alpha_mKhh = (0.01 * ((10.0 * (abs( - (0.1 * (55.0 + Voltage_IO2smM))) < 1.0E-6) * (1.0 + (0.05 * (55.0 + Voltage_IO2smM)))) - ((abs( - (0.1 * (55.0 + Voltage_IO2smM))) > 1.0E-6) * (55.0 + Voltage_IO2smM) / ( - 1.0 + exp( - (0.1 * (55.0 + Voltage_IO2smM)))))))
   in IO2smM
24. CaEGate_m_adjden: (nothing) => mCaE_AM [AM]
   rate = (1000.0 * stim * (mCaE_infin - mCaE_AM) / tau_mCaE)
   with mCaE_infin = (alpha_mCaE / (alpha_mCaE + beta_mCaE)) molecules.um-2, tau_mCaE = (4.0 / (q10 * (alpha_mCaE + beta_mCaE))) molecules.um-2.s-1, beta_mCaE = (E / (F + exp(((G + v_AM) / H)))), H = 4 1, G = 26 1, F = 1 1, E = 0.18, alpha_mCaE = (A / (B + exp(((C + v_AM) / D)))), D = -8 1, C = 7 1, B = 1 1, A = 2.6
   in AM
25. K23Gate_z_adjden: (nothing) => zK23_AM [AM]
   modifier: Ca_adjacent_dendrite [adjacent dendrite]
   rate = (1000.0 * stim * (zK23_infin - zK23_AM) / tau_zK23)
   with zK23_infin = (1.0 / (1.0 + alpha_zK23)) molecules.um-2, alpha_zK23 = (0.2 / Ca_adjacent_dendrite) 1.0E-12 m2.item-1
   in AM